Literature:
RecFOR is not required for pneumococcal transformation but together with XerS for resolution of chromosome dimers frequently formed in the process. Johnston C PLoS genetics 2015 Jan, PMID 25569614

These are the curators' notes on the SEED subsystem DNA repair, bacterial RecFOR pathway.